The Mycobacterial PPE41 Protein Secretion System (MPSS) Family (TC 9.A.42)

Transporter Classification Database family. Class 9: Incompletely Characterized Transport Systems; subclass 9.A: Recognized transporters of unknown biochemical mechanism.

Legionella pneumophila is a pathogenic bacterium commonly found in water. It can be transmitted to humans via inhalation of contaminated aerosols. Iron is known as a key requirement for the growth of L. pneumophila in the environment and within its hosts.Transcriptomic analyses were performed in standard versus iron restricted conditions, and lpp_2867 proved to be highly induced under iron-restricted conditions (Portier et al. 2015) Mutants lacking this gene were not affected for siderophore synthesis or utilization but were defective for growth on iron-depleted solid media and for ferrous iron uptake. As an 8 - 10 TMS membrane protein, an involvement in ferrous iron transport was suggested, and thus, it was named IroT, for iron transporter. iroT mutants are strongly impaired with respect to intracellular growth within their environmental hosts, Acanthamoeba castellanii and human macrophages. The bacterial Icm/Dot (intracellular multiplication/defect in organelle trafficking) type IV secretion system (TC# 3.A.7.9.1) targets the bacterial-derived IroT, also called MavN (more regions allowing vacuolar colocalization N) protein to the surface of the Legionella-containing vacuole where this putative transmembrane protein facilitates intravacuolar iron acquisition (Isaac et al. 2015). The ΔmavN mutant exhibits a transcriptional iron-starvation signature before its growth is arrested during the very early stages of macrophage infection. This intracellular growth defect is rescued only by the addition of excess exogenous iron to the culture medium and not a variety of other metals. Consistent with MavN being a translocated substrate that plays an exclusive role during intracellular growth, the mutant shows no defect for growth in broth culture, even under severe iron-limiting conditions. Putative iron-binding residues within the MavN protein were identified, and point mutations in these residues resulted in defects specific for intracellular growth that are indistinguishable from the ΔmavN mutant (Isaac et al. 2015). This model of a bacterial protein inserting into host membranes to mediate iron transport provides a paradigm for how intravacuolar pathogens can use virulence-associated secretion systems to manipulate and acquire host iron.